Detection of Intracellular Bacterial Communities in Human Urinary Tract Infection
Detection of Intracellular Bacterial Communities in Human Urinary Tract Infection. David A Rosen, et al. PLoS Med. 2007 Dec;4(12):e329. PMC2140087, F1

The bladder urothelium (A) is a pseudostratified transitional epithelium lined by large facet cells. These cells have an apical asymmetric unit membrane containing uroplakins that help form the impermeable bladder barrier and also serve as receptors for UPEC. Bacteria introduced into the bladder adhere to the bladder surface via type 1 pili (B). Upon attachment, bacteria are able to invade (C) and replicate (D) within the facet cell cytoplasm. UPEC form large biofilm-like IBCs within these cells (E). Ultimately the bacteria flux out of their intracellular niche (G), some adopting a filamentous morphology; they then adhere to other host cells and re-enter the infectious cycle. During this process, infected urothelial cells are sloughed into the urine (F) and neutrophils are recruited to the site of infection.
